Curated chemical-gene interactions, Comparative Toxicogenomics Database
Organism: Rattus norvegicus

The compound results in decreased expression of mRNA:
- Acaa2, Acat1, Acnat1, Acnat2, Acot12, Acox1, Acta1, Adh1c, Adh7, Agt, Aif1, Akr1c3, Aldh1a1, Aldoart2, Angptl3, Apon, Arhgap11a, Arrdc3, Atp4a, Axin2, Bard1, Bhlha15, Bub1b, C1qb, C1qc, C5ar1, Ccl12, Ccl6, CD209, Cd7, Cdc6, Cdca7l, Ces1e, Cesl1, Cip2a, Clec4f, Cnn1, Csad, Csf1r, Csmd1, Cyp1a2, Cyp2b21, Cyp2c23, Cyp2d3, Cyp2j4, Cyp3a23-3a1, Cyp4a1, Cyp4a3, Decr1, Depdc1b, Derl3, Dio3, Dtl, Ech1, Ehhadh, Ephx2, Evi2a, F13a1, Fgd2, Folr2, Gck, Gclc, Gcnt2, Gldc, Gls2, Gstk1, Hadh, Hadha, Hadhb, Hopx, Hrg, Il1b, Kctd12, Kif20a, Kif20b, Kif23, Klb, Krt23, Lpl, Ly86, Mapt, Mastl, Mis18a, Mss51, Nnmt, Nr0b2, Orc1, Pemt, Pex11a, Pf4, Plppr1, Pnpla7, Pole2, Ppm1j, Prnd, Retsat, Rgs16, S100g, Sat2, Serpinb1a, Slc10a1, Slc15a3, Slc17a1, Slc17a3, Slc23a1, Slc25a42, Slc27a2, Slc2a4, Slc34a2, Slco1a5, Spag5, Spic, St8sia3, Sult2a1, Tex12, Tmem164, Tmem205, Ugt2b1, Uroc1, Zc3h12a (PMID 27225895)
- Mmp14, Mmp2, Mmp9, Timp1, Timp2 (PMID 16935385)
- Edn1 (PMID 19812503)

The compound results in increased expression of mRNA:
- Acot1, Acot5, Acsf2, Adamdec1, Ampd3, Ank2, Anks6, Apoa1, Atp6v0d2, Cdhr5, Cds1, Cfap96, Cited1, Clcn6, Crat, Crp, Cyp51, Dlgap1, Dnase2b, Dpysl2, Efhb, Entpd2, Ephx4, Fabp2, Fabp5, Far1, Flacc1, Gpr85, Hamp, Hmgcr, Hsd17b7, Hsdl2, Idi1, Kcns3, Kitlg, Lgals4, Lgi2, Lss, Ltbp2, Meiob, Mvd, Nfe2, Nsdhl, Pcdhb4, Pcsk9, Pde4a, Pla2r1, Pmvk, Rdh11, Scd, Shisa4, Slco4a1, Stard4, Tm7sf2, Tmem139, Tspan13, Tuba1a (PMID 27225895)
- Abcb4, Abcg5, Abcg8 (PMID 15242490)

The compound affects the expression of mRNA:
- Aldh1a3, Bmal2, Bmper, Cd28, Cd40, Cdc27, Clstn3, Cpt1b, Creb3l3, Cxcl2, Cyp1b1, Cyp4a2, Enpp5, Fbp2, Fgf13, Mgll, Mlycd, Mme, P2ry10b, Pdk4, Ptprn, Reep1, Rnf186, S100a4, Slc16a5, Slc22a5, Slc25a34, Slc9b2, Sult1c2, Thbd, Tnfsf18 (PMID 27225895)

The compound results in increased expression of protein:
- Hmox1, Ppara, Ptgs2 (PMID 20368269)
- Abcc2, Abcc3 (PMID 24909372)
- Mdm2 (PMID 15625077)

The compound results in decreased expression of protein:
- Cyba (PMID 17170375)
- Edn1 (PMID 19812503)
- Slco1a4 (PMID 24909372)

The compound results in increased phosphorylation of protein:
- Akt1 (PMID 17170375)
- Nos3 (PMID 17188708)

The compound affects the localization of protein:
- Ctnnb1 (PMID 17188708)
- Ppara (PMID 20368269)

The compound results in decreased activity of protein:
- Mmp2, Mmp9 (PMID 16935385)

The compound results in increased cleavage of protein:
- Casp3 (PMID 26875785)

Interactions in context:
- [colestimide co-treated with the compound] affects the expression of ABCA1 mRNA (PMID 17526932)
- [colestimide co-treated with the compound] affects the expression of ABCA1 protein (PMID 17526932)
- [[colestimide co-treated with the compound] results in increased expression of ABCA1 protein] which results in decreased abundance of Cholesterol (PMID 17526932)
- ABCC2 protein binds to and results in increased uptake of the compound analog (PMID 23562342)
- the compound analog inhibits the reaction [ABCC2 protein binds to and results in increased uptake of 5(6)-carboxy-2',7'-dichlorofluorescein] (PMID 23562342)
- the compound promotes the reaction [ABCC2 protein results in increased export of 5(6)-carboxy-2',7'-dichlorofluorescein] (PMID 24909372)
- [INS1 protein co-treated with the compound] inhibits the reaction [Streptozocin results in increased expression of ACE protein] (PMID 29682576)
- [INS1 protein co-treated with the compound] inhibits the reaction [Streptozocin results in decreased expression of ACE2 protein] (PMID 29682576)
- [the compound co-treated with olmesartan] results in increased phosphorylation of AKT1 protein (PMID 17170375)
- [Resveratrol co-treated with the compound] results in increased phosphorylation of AKT1 protein (PMID 17188708)
- the compound inhibits the reaction [Carboplatin results in increased expression of CASP3 protein] (PMID 18483861, 20368269)
- the compound inhibits the reaction [Cisplatin results in increased expression of CASP3 protein] (PMID 20368269)
- the compound inhibits the reaction [Carboplatin results in increased expression of CASP9 protein] (PMID 18483861)
- [Resveratrol co-treated with the compound] affects the localization of CTNNB1 protein (PMID 17188708)
- the compound inhibits the reaction [Carboplatin results in increased expression of CYCS protein] (PMID 18483861)
- the compound inhibits the reaction [Carboplatin results in decreased expression of HAX1 protein] (PMID 18483861)
- N-(2-cyclohexyloxy-4-nitrophenyl)methanesulfonamide inhibits the reaction [the compound results in increased expression of HMOX1 protein] (PMID 20368269)
- [[the compound co-treated with pirinixic acid] co-treated with [RXRA protein co-treated with PPARA protein]] results in increased expression of HMOX1 mRNA (PMID 20368269)
- [the compound co-treated with pirinixic acid] results in increased expression of HMOX1 mRNA (PMID 20368269)
- [the compound co-treated with [RXRA protein co-treated with PPARA protein]] results in increased expression of HMOX1 mRNA (PMID 20368269)
- the compound promotes the reaction [PPARA protein binds to HMOX1 promoter] (PMID 20368269)
- geranylgeraniol inhibits the reaction [the compound results in increased expression of [ITGA2 protein binds to ITGB1 protein]] (PMID 12500026)
- Mevalonic Acid inhibits the reaction [the compound results in increased expression of [ITGA2 protein binds to ITGB1 protein]] (PMID 12500026)
- the compound results in increased expression of [ITGA2 protein binds to ITGB1 protein] (PMID 12500026)
- the compound promotes the reaction [NOS3 protein binds to NOS3 protein] (PMID 17170375)
- the compound promotes the reaction [olmesartan results in increased activity of and results in increased phosphorylation of NOS3 protein] (PMID 17170375)
- the compound results in increased activity of and results in increased phosphorylation of NOS3 protein (PMID 17170375)
- [Resveratrol co-treated with the compound] results in increased phosphorylation of NOS3 protein (PMID 17188708)
- N-(2-cyclohexyloxy-4-nitrophenyl)methanesulfonamide inhibits the reaction [the compound affects the localization of PPARA protein] (PMID 20368269)
- the compound inhibits the reaction [Cisplatin results in increased expression of TP53 protein] (PMID 20650967)

Effects on cell and tissue processes:
- the compound results in increased bilirubin transport, in Hepatocytes, Cells, Cultured (PMID 24909372)
- the compound results in decreased cholesterol biosynthetic process, in Lens, Crystalline, Cells, Cultured (PMID 34890705)
- [the compound results in decreased cholesterol biosynthetic process] which results in decreased abundance of Cholesterol, in Lens, Crystalline, Cells, Cultured (PMID 34890705)
- geranylgeraniol inhibits the reaction [[the compound results in increased positive regulation of cell adhesion mediated by integrin] which results in increased collagen binding involved in cell-matrix adhesion], in Aorta, Muscle, Smooth, Vascular, Cells, Cultured (PMID 12500026)
- Mevalonic Acid inhibits the reaction [[the compound results in increased positive regulation of cell adhesion mediated by integrin] which results in increased collagen binding involved in cell-matrix adhesion], in Aorta, Muscle, Smooth, Vascular, Cells, Cultured (PMID 12500026)
- [the compound results in increased positive regulation of cell adhesion mediated by integrin] which results in increased collagen binding involved in cell-matrix adhesion, in Aorta, Muscle, Smooth, Vascular, Cells, Cultured (PMID 12500026)
- the compound results in increased establishment of cell polarity, in Hepatocytes, Cells, Cultured (PMID 24909372)
- the compound results in increased glomerular filtration, in Cardiovascular System (PMID 19812503)
- the compound results in increased hydrogen peroxide biosynthetic process, in Pancreas, Cell Line, Tumor (PMID 26875785)
- the compound results in increased negative regulation of cholesterol biosynthetic process, in Arteries, Muscle, Smooth, Vascular, Cells, Cultured (PMID 8216498)
- geranylgeraniol inhibits the reaction [the compound results in increased positive regulation of cell adhesion mediated by integrin], in Aorta, Muscle, Smooth, Vascular, Cells, Cultured (PMID 12500026)
- Mevalonic Acid inhibits the reaction [the compound results in increased positive regulation of cell adhesion mediated by integrin], in Aorta, Muscle, Smooth, Vascular, Cells, Cultured (PMID 12500026)
- the compound results in increased positive regulation of cell adhesion mediated by integrin, in Aorta, Muscle, Smooth, Vascular, Cells, Cultured (PMID 12500026)
- the compound results in decreased positive regulation of fatty acid biosynthetic process, in Liver (PMID 12809954)
- geranylgeraniol inhibits the reaction [the compound results in increased positive regulation of smooth muscle cell-matrix adhesion], in Aorta, Muscle, Smooth, Vascular, Cells, Cultured (PMID 12500026)
- Mevalonic Acid inhibits the reaction [the compound results in increased positive regulation of smooth muscle cell-matrix adhesion], in Aorta, Muscle, Smooth, Vascular, Cells, Cultured (PMID 12500026)
- the compound results in increased positive regulation of smooth muscle cell-matrix adhesion, in Aorta, Muscle, Smooth, Vascular, Cells, Cultured (PMID 12500026)
- [the compound co-treated with olmesartan] results in decreased regulation of blood pressure, in Blood Vessels (PMID 17170375)
- the compound results in decreased regulation of blood pressure, in Cardiovascular System (PMID 19812503)
- the compound results in decreased regulation of blood pressure, in Blood Vessels (PMID 17170375)
- the compound results in decreased regulation of organ growth, in Heart (PMID 17170375)
- the compound results in decreased sterol biosynthetic process, in Liver (PMID 12809954)
- the compound affects the reaction [Acetylcholine results in increased vasodilation], in Blood Vessels (PMID 17170375)

Compound: Pravastatin (MeSH D017035)
